# (-)-trans-carveol dehydrogenase
KEGG ortholog K14730
EC: 1.1.1.243

Reactions catalysed
  (-)-trans-Carveol + NADP+ <=> (-)-Carvone + NADPH + H+ (R03114)

Pathways
  Limonene and pinene degradation (map00903)
  Microbial metabolism in diverse environments (map01120)

Functional classification
  Enzymes > 1. Oxidoreductases > 1.1  Acting on the CH-OH group of donors > 1.1.1  With NAD+ or NADP+ as acceptor > 1.1.1.243  carveol dehydrogenase

Cross-references
  GO: 0018459

References
  van der Werf MJ et al. Stereoselective carveol dehydrogenase from Rhodococcus erythropolis DCL14. A novel nicotinoprotein belonging to the short chain dehydrogenase/reductase superfamily. J Biol Chem 274:26296-304 (1999) doi:10.1074/jbc.274.37.26296
